# 3-Formylsalicylic acid
KEGG compound C14096
Also called: 2-Hydroxyisophthalaldehydic acid

Properties:
* Formula: C8H6O4
* Exact mass: 166.0266
* Mol weight: 166.13

Reactions:
* 2-Hydroxy-3-carboxybenzalpyruvate + H2O <=> 3-Formylsalicylic acid + Pyruvate (R06923, EC 4.2.1.-)
* 3-Formylsalicylic acid + Oxygen + H2O <=> 2-Hydroxyisophthalic acid + Hydrogen peroxide (R06924, EC 1.2.3.-)

Pathways:
* Naphthalene degradation (map00626)
* Microbial metabolism in diverse environments (map01120)

Cross-references:
* CAS: 610-04-8
* PubChem: 854332
* ChEBI: 34334
* PDB-CCD: 7ZS[PDBj]
* J-GLOBAL: J765.258E
